IGKV1-16 (immunoglobulin kappa variable 1-16)
Signalling relations curated in SPIKE. Organism: Homo sapiens.

- Interacts with: IKBKE (IP) [PMID 17353931]; IPO5 [PMID 12620808]; TNPO1 [PMID 11971900]; KPNB1 [PMID 11971900]; KPNA2 [PMID 11971900]